Curated chemical-gene interactions, Comparative Toxicogenomics Database
Organism: Gallus gallus

Effects on cell and tissue processes:
- [Selenium deficiency affects deoxyguanosine metabolic process] which results in decreased abundance of the compound, in Liver (PMID 33348051)
- [[Selenium deficiency co-treated with Aflatoxin B1] affects deoxyguanosine metabolic process] which results in increased abundance of the compound, in Liver (PMID 33348051)

Compound: 8-Hydroxy-2'-Deoxyguanosine (MeSH D000080242)
